ACP3 (Homo sapiens): relations recorded in Recon X
These relations were computed from reaction records, so a cited paper may support only one of the underlying steps.

ACP3 catalyses a step that follows the step catalysed by AACS [PMID 3741411, 6884990, 10884298, 12239217, 12543708, 12623130 and 1 more]; AANAT [PMID 3741411, 6884990, 8661026, 10884298, 12239217, 12543708 and 1 more]; ACAT2 [PMID 3741411, 6884990, 10884298, 12239217, 12543708, 15026425]; ACOT12 [PMID 3741411, 6109001, 6884990, 10884298, 12239217, 12543708 and 3 more]; ACOT6 [PMID 3741411, 6884990, 9153233, 10092594, 10578051, 10817395 and 10 more]; ACSL1 [PMID 3741411, 6884990, 10884298, 12239217, 12543708, 15026425 and 1 more]; ACSL3 [PMID 3741411, 6884990, 10884298, 12239217, 12543708, 15026425 and 1 more]; ACSL4 [PMID 3741411, 6884990, 10884298, 12239217, 12543708, 15026425 and 1 more]; AGPAT1 [PMID 3741411, 6884990, 10884298, 12239217, 12543708, 15026425]; AGPAT2 [PMID 3741411, 6884990, 10884298, 12239217, 12543708, 15026425]; AGPAT4 [PMID 3741411, 6884990, 10884298, 12239217, 12543708, 15026425]; AGPAT5 [PMID 3741411, 6884990, 10884298, 12239217, 12543708, 15026425]; ALDH1A3 [PMID 3741411, 6884990, 10884298, 12239217, 12543708, 12810727 and 1 more]; ALDH3A1 [PMID 3741411, 6884990, 10884298, 12239217, 12543708, 12810727 and 1 more]; ALDH3B1 [PMID 3741411, 6884990, 10884298, 12239217, 12543708, 12810727 and 1 more]; ALDH3B2 [PMID 3741411, 6884990, 10884298, 12239217, 12543708, 12810727 and 1 more]; BAAT [PMID 3741411, 6884990, 9153233, 10092594, 10578051, 10817395 and 11 more]; CHAT [PMID 3741411, 6884990, 10861222, 10884298, 12239217, 12543708 and 1 more]; CMAS [PMID 1964451, 2249689, 9689047, 10052592]; COASY [PMID 3741411, 6884990, 10884298, 12239217, 12543708, 15026425]; CPT1A [PMID 44, 1988962, 3741411, 3955080, 6884990, 7551818 and 36 more]; CPT1B [PMID 44, 1988962, 3741411, 3955080, 6884990, 7551818 and 36 more]; CPT1C [PMID 44, 1988962, 3741411, 3955080, 6884990, 7551818 and 36 more]; CPT2 [PMID 44, 1988962, 3741411, 3955080, 6884990, 7551818 and 36 more]; DGAT1 [PMID 3741411, 6884990, 10884298, 11481335, 12239217, 12543708 and 1 more].
ACP3 catalyses a step that follows the step catalysed by DGAT2 [PMID 3741411, 6884990, 10884298, 11481335, 12239217, 12543708 and 1 more]; ELOVL4 [PMID 3741411, 6884990, 10884298, 11138005, 12239217, 12543708 and 2 more]; ENPP1 [PMID 3741411, 6884990, 10884298, 12239217, 12543708, 15026425]; FASN [PMID 2669958, 3741411, 6884990, 10884298, 11756679, 12239217 and 3 more]; GAD1 [PMID 3741411, 6884990, 10884298, 12239217, 12543708, 15026425]; GAD2 [PMID 3741411, 6884990, 10884298, 12239217, 12543708, 15026425]; GNPAT [PMID 3741411, 6884990, 9459311, 10884298, 12239217, 12543708 and 1 more]; GNPNAT1 [PMID 3741411, 6884990, 10884298, 12239217, 12543708, 15026425]; GPAT4 [PMID 3741411, 6884990, 10884298, 12239217, 12543708, 15026425]; GPD2 [PMID 1924964, 2009071, 2884217, 3741411, 6884990, 7341659 and 5 more]; HIBCH [PMID 3741411, 6884990, 8824301, 10884298, 12239217, 12543708 and 1 more]; HMGCR [PMID 3741411, 6833883, 6884990, 10884298, 12239217, 12543708 and 3 more]; HMGCS1 [PMID 1358203, 3741411, 6884990, 10884298, 12239217, 12543708 and 1 more]; HMGCS2 [PMID 1358203, 3741411, 6884990, 10884298, 12239217, 12543708 and 1 more]; IDH1 [PMID 1735445, 1988962, 2355017, 3741411, 6361812, 6884990 and 5 more]; IDH2 [PMID 1735445, 1988962, 2355017, 3741411, 6361812, 6884990 and 5 more]; LEFTY1 [PMID 438652, 3741411, 6173037, 6884990, 10749848, 10884298 and 3 more]; MOGAT1 [PMID 3741411, 6884990, 10884298, 12239217, 12543708, 15026425]; MOGAT2 [PMID 3741411, 6884990, 10884298, 12239217, 12543708, 15026425]; NUDT12 [PMID 3741411, 6884990, 10884298, 12239217, 12543708, 15026425]; PIGW [PMID 3741411, 6884990, 10884298, 12239217, 12543708, 14517336 and 1 more]; PYCR1 [PMID 438652, 3741411, 6173037, 6884990, 10749848, 10884298 and 3 more]; PYCR2 [PMID 438652, 3741411, 6173037, 6884990, 10749848, 10884298 and 3 more]; PYCR3 [PMID 438652, 3741411, 6173037, 6884990, 10749848, 10884298 and 3 more]; QPRT [PMID 422125, 1577759, 1964451, 2249689, 4288894, 4803836 and 2 more].
ACP3 catalyses a step that follows the step catalysed by RRM1 [PMID 1324004, 2206910, 3741411, 6884990, 10884298, 12239217 and 7 more]; RRM2 [PMID 1324004, 2206910, 3741411, 6884990, 10884298, 12239217 and 7 more]; RRM2B [PMID 1324004, 2206910, 3741411, 6884990, 10884298, 12239217 and 7 more]; SAT1 [PMID 3741411, 6884990, 10884298, 12239217, 12543708, 12803540 and 1 more]; SAT2 [PMID 3741411, 6884990, 10884298, 12239217, 12543708, 12803540 and 1 more]; SLC10A2 [PMID 3741411, 6469982, 6884990, 7592981, 8132774, 9109432 and 5 more]; SLC25A16 [PMID 3741411, 6884990, 10884298, 12239217, 12543708, 14598172 and 1 more]; SLC27A2 [PMID 3741411, 6884990, 10884298, 12239217, 12543708, 15026425]; SLC33A1 [PMID 3741411, 6884990, 10884298, 12239217, 12543708, 15026425]; SLC35A1 [PMID 1964451, 2249689, 9010752, 9644260, 10052592, 12759756]; SLC36A1 [PMID 3741411, 6884990, 10884298, 12239217, 12543708, 15026425 and 5 more]; SLC6A6 [PMID 1324004, 2206910, 3741411, 6884990, 8010975, 10884298 and 8 more]; SLC7A9 [PMID 3741411, 6884990, 10884298, 11076394, 11076396, 12239217 and 3 more]; SLCO1A2 [PMID 3741411, 6884990, 9007731, 9334206, 10884298, 12239217 and 3 more]; SLCO1B1 [PMID 3741411, 6884990, 9007731, 9334206, 10884298, 12239217 and 3 more]; SLCO4A1 [PMID 3741411, 6884990, 9007731, 9334206, 10884298, 12239217 and 3 more]; SOAT1 [PMID 3741411, 6884990, 8407899, 10884298, 12239217, 12543708 and 2 more]; SOAT2 [PMID 3741411, 6884990, 10884298, 12239217, 12543708, 15026425]; SPTLC1 [PMID 3741411, 6884990, 10884298, 12239217, 12543708, 15026425]; SPTLC2 [PMID 3741411, 6884990, 10884298, 12239217, 12543708, 15026425].
ACP3 catalyses a step that precedes the step catalysed by AACS [PMID 3741411, 6884990, 10843999, 10884298, 12239217, 12543708 and 2 more]; ABCB11 [PMID 3741411, 6884990, 9738950, 9806540, 9813153, 10884298 and 3 more]; ACAT2 [PMID 3741411, 6884990, 10884298, 12239217, 12543708, 15026425]; ACLY [PMID 2295639, 3741411, 6884990, 10884298, 12239217, 12543708 and 1 more]; ACOT12 [PMID 238571, 2901103, 3741411, 6884990, 10843999, 10884298 and 4 more]; ACOT6 [PMID 3741411, 6884990, 9153233, 10092594, 10578051, 10817395 and 10 more]; ACSBG2 [PMID 3741411, 6884990, 10884298, 12239217, 12543708, 15026425 and 2 more]; ACSL1 [PMID 1531127, 3741411, 6884990, 10884298, 12239217, 12543708 and 2 more]; ACSL3 [PMID 1531127, 3741411, 6884990, 10884298, 12239217, 12543708 and 2 more]; ACSL4 [PMID 3741411, 6884990, 10884298, 12239217, 12543708, 15026425 and 1 more]; ACSL5 [PMID 1531127, 3741411, 6884990, 10884298, 12239217, 12543708 and 1 more]; ACSS2 [PMID 3741411, 6884990, 10843999, 10884298, 12239217, 12543708 and 2 more]; ALDH1A3 [PMID 3741411, 6884990, 10884298, 12239217, 12543708, 12810727 and 1 more]; ALDH3A1 [PMID 3741411, 6884990, 10884298, 12239217, 12543708, 12810727 and 1 more]; ALDH3B1 [PMID 3741411, 6884990, 10884298, 12239217, 12543708, 12810727 and 1 more]; ALDH3B2 [PMID 3741411, 6884990, 10884298, 12239217, 12543708, 12810727 and 1 more]; BAAT [PMID 3741411, 6884990, 9153233, 10092594, 10578051, 10817395 and 11 more]; CHAT [PMID 3741411, 6884990, 10861222, 10884298, 12239217, 12543708 and 1 more]; CPT1A [PMID 44, 3741411, 3955080, 6884990, 7551818, 7977144 and 34 more]; CPT1B [PMID 44, 3741411, 3955080, 6884990, 7551818, 7977144 and 34 more]; CPT1C [PMID 44, 3741411, 3955080, 6884990, 7551818, 7977144 and 34 more]; CPT2 [PMID 44, 3741411, 3955080, 6884990, 7551818, 7977144 and 34 more]; ENPP1 [PMID 3741411, 6884990, 10884298, 12239217, 12543708, 15026425]; FASN [PMID 3741411, 6884990, 10884298, 11756679, 12239217, 12543708 and 2 more]; GLYCTK [PMID 3741411, 4561013, 6884990, 10884298, 12239217, 12543708 and 2 more].
ACP3 catalyses a step that precedes the step catalysed by GPD2 [PMID 1924964, 2009071, 2884217, 3741411, 6884990, 7341659 and 5 more]; IDH1 [PMID 1735445, 1988962, 2355017, 3741411, 6361812, 6884990 and 5 more]; IDH2 [PMID 1735445, 1988962, 2355017, 3741411, 6361812, 6884990 and 5 more]; LEFTY1 [PMID 438652, 3741411, 6173037, 6884990, 10749848, 10884298 and 3 more]; NUDT12 [PMID 3741411, 6884990, 10884298, 12239217, 12543708, 15026425]; PYCR1 [PMID 438652, 3741411, 6173037, 6884990, 10749848, 10884298 and 3 more]; PYCR2 [PMID 438652, 3741411, 6173037, 6884990, 10749848, 10884298 and 3 more]; PYCR3 [PMID 438652, 3741411, 6173037, 6884990, 10749848, 10884298 and 3 more]; QPRT [PMID 422125, 1577759, 1964451, 2249689, 4288894, 4803836 and 2 more]; SLC25A16 [PMID 3741411, 6884990, 10884298, 12239217, 12543708, 14598172 and 1 more]; SLC27A2 [PMID 3741411, 6884990, 10884298, 11591435, 12239217, 12543708 and 5 more]; SLC27A3 [PMID 3741411, 6884990, 10884298, 12239217, 12543708, 15026425 and 4 more]; SLC27A4 [PMID 9, 2009, 3741411, 6884990, 10518211, 10884298 and 9 more]; SLC27A5 [PMID 3741411, 6884990, 10884298, 12239217, 12543708, 15026425 and 4 more]; SLC27A6 [PMID 3741411, 6884990, 10884298, 12239217, 12543708, 15026425 and 4 more]; SLC35A1 [PMID 1964451, 2249689, 9010752, 9644260, 10052592, 12759756]; SLC6A6 [PMID 3741411, 6884990, 8010975, 10884298, 12239217, 12543708 and 2 more]; SLC7A9 [PMID 3741411, 6884990, 10884298, 11076394, 11076396, 12239217 and 3 more]; SLCO1A2 [PMID 3741411, 6884990, 9007731, 9334206, 10884298, 12239217 and 3 more]; SLCO1B1 [PMID 3741411, 6884990, 9007731, 9334206, 10884298, 12239217 and 3 more]; SLCO4A1 [PMID 3741411, 6884990, 9007731, 9334206, 10884298, 12239217 and 3 more].
ACP3 controls consumption of CMP-N-acetyl-beta-neuraminate(2-) [PMID 1964451, 2249689, 10052592]; CMP-N-glycoloyl-beta-neuraminate(2-) [PMID 1964451, 2249689, 10052592]; choloyl-CoA(4-) [PMID 3741411, 6884990, 10884298, 12239217, 12543708, 15026425]; coenzyme A(4-) [PMID 3741411, 6884990, 10884298, 12239217, 12543708, 15026425]; taurine [PMID 3741411, 6884990, 10884298, 12239217, 12543708, 15026425]; taurocholate [PMID 3741411, 6884990, 10884298, 12239217, 12543708, 15026425].
ACP3 controls production of CMP-N-acetyl-beta-neuraminate(2-) [PMID 1964451, 2249689, 10052592]; CMP-N-glycoloyl-beta-neuraminate(2-) [PMID 1964451, 2249689, 10052592]; choloyl-CoA(4-) [PMID 3741411, 6884990, 10884298, 12239217, 12543708, 15026425]; coenzyme A(4-) [PMID 3741411, 6884990, 10884298, 12239217, 12543708, 15026425]; taurine [PMID 3741411, 6884990, 10884298, 12239217, 12543708, 15026425]; taurocholate [PMID 3741411, 6884990, 10884298, 12239217, 12543708, 15026425].